Organism: Homo sapiens
Source: CollecTRI2
Regulator class: other regulator or complex
Content: signed links from curated resources and from text mining of abstracts (ExTRI2); counts in brackets are statements of an increase or a decrease

Activated targets (14):
- CCL2 (C-C motif chemokine ligand 2): GOA; PMID 19423618
- CD74 (CD74 molecule): GOA; PMID 19423618
- GCH1 (GTP cyclohydrolase 1): SIGNOR (2 up, 0 down); PMID 20525234
- HLA-B (major histocompatibility complex, class I, B): SIGNOR (2 up, 0 down); PMID 2507660
- IGF2R (insulin like growth factor 2 receptor): GOA; PMID 20889566
- ITGAX (integrin subunit alpha X): GOA; PMID 19808651
- LGALS9 (galectin 9): GOA; PMID 20209097
- NFAT5 (nuclear factor of activated T cells 5): GOA; PMID 27235345
- NOD2 (nucleotide binding oligomerization domain containing 2): SIGNOR (2 up, 0 down); PMID 18647246
- PFKFB3 (6-phosphofructo-2-kinase/fructose-2,6-biphosphatase 3): GOA
- PPARG (peroxisome proliferator activated receptor gamma): GOA
- RIPK2 (receptor interacting serine/threonine kinase 2): SIGNOR (2 up, 0 down); PMID 18647246
- S100A10 (S100 calcium binding protein A10): SIGNOR (2 up, 0 down); PMID 12645529
- SOCS1 (suppressor of cytokine signaling 1): SIGNOR (2 up, 0 down); PMID 19482358

Repressed targets (5):
- DIO1 (iodothyronine deiodinase 1): SIGNOR (0 up, 3 down); PMID 9397972
- LPL (lipoprotein lipase): SIGNOR (0 up, 6 down); PMID 2114181, 10909770
- MRC1 (mannose receptor C-type 1): GOA
- SLC40A1 (solute carrier family 40 member 1): GOA; PMID 29061364
- PFKFB1 (6-phosphofructo-2-kinase/fructose-2,6-biphosphatase 1): GOA; PMID 29061364

Regulator: IFNG (interferon gamma)
